LTC4S: pathway-derived functional interactions
Reactome functional interaction network. Organism: Homo sapiens.

LTC4S is acted on by [expression control] SP1, SP3.
LTC4S is functionally linked, without direction, to [same complex] ALOX5, ALOX5AP.